Text mining of the figure suggests these Mus musculus genes: Myc, Tyk2, Stat2

Caption: Upon Type I IFNs binding with its corresponding receptor, hPNPaseold-35 transcription is promoted through activation of the JAK/STAT pathway. Once transcribed, hPNPaseold-35 is either imported into the mitochondria IMS or mobilized into the cytosol by unknown mechanism(s). In the cytoplasm, by executing exoribonuclease activity it specifically targets mRNA/miRNAs thereby significantly affecting various biological functions, e.g., induction of cell cycle arrest by targeting c-myc. In addition to maintaining mitochondrial homeostasis, hPNPaseold-35 actively participates to block the translation of oxidative stress-mediated damaged RNA by sequestering it. In addition, although not evident, hPNPaseold-35 might also be involved in removal of truncated mtRNA from mitochondria.
Paper: Human Polynucleotide Phosphorylase (hPNPaseold-35): An evolutionary conserved gene with an expanding repertoire of RNA degradation functions. Swadesh K. Das, et al. Oncogene. 2011 Apr 14;30(15):1733-1743. PMC4955827, Figure 4
Pathway figure: Human Polynucleotide Phosphorylase (hPNPaseold-35): An evolutionary conserved gene with an expanding repertoire of RNA degradation functions
